2-Demethylmenaquinone6 (cpd15913) in ModelSEED biochemistry

formula C40H54O2, charge 0, mass 566.0

Synonyms: 2-Demethylmenaquinone 6

BiGG 2dmmq6

Formed in:
- 1-4-Dihydroxy-2-naphthoate + Farnesylfarnesylgeraniol <=> CO2 + PPi + H+ + 2-Demethylmenaquinone6 (rxn10846)
- all-trans-Hexaprenyl diphosphate + 1-4-Dihydroxy-2-naphthoate <=> CO2 + PPi + H+ + 2-Demethylmenaquinone6 (rxn13449)
Consumed in:
- S-Adenosyl-L-methionine + 2-Demethylmenaquinone6 <=> S-Adenosyl-homocysteine + H+ + Menaquinone6 (rxn10845)